(Hydroxyphosphinyl)pyruvate (cpd03804) in ModelSEED biochemistry

formula C3H3O5P, charge -2, mass 150.0; SMILES O=C([O-])C(=O)C[PH](=O)[O-]; InChIKey VHAFWRWGHGSZDL-UHFFFAOYSA-L

Synonyms: 3-(Hydrohydroxyphosphoryl)pyruvate; 3-(dioxidophosphoranyl)-2-oxopropanoate; 3-(hydrohydroxyphosphoryl)pyruvate; 3-(hydroxyphosphinoyl)pyruvate; 3-[hydroxy(oxido)phosphoranyl]pyruvate; 3-[hydroxy(oxido)phosphoranyl]pyruvate dianion; 3-[hydroxy(oxido)phosphoranyl]pyruvic acid; 3-hydrohydroxyphosphorylpyruvate

KEGG C06368; MetaCyc 3-HYDROHYDROXYPHOSPHORYLPYRUVATE; ChEBI 58348

Consumed in:
- CO2 + (Hydroxyphosphinyl)pyruvate => H+ + Carboxyphosphonoenolpyruvate (rxn03501, EC 2.7.8.23)
- CO2 + (Hydroxyphosphinyl)pyruvate => Carboxyphosphonoenolpyruvate + 0.5 H2 (rxn13819)
- H2O + Acetyl-CoA + (Hydroxyphosphinyl)pyruvate <=> CoA + H+ + 2-Phosphinomethylmalate (rxn13965, EC 2.3.3.18)
- CO2 + (Hydroxyphosphinyl)pyruvate => H+ + Carboxyphosphonopyruvate (rxn14022, EC 2.7.8.23)